Increased Intracellular cAMP Levels leads to Increased the delayed and early afterdepolarizations
Key event relationship 3417, AOP-Wiki
Upstream event: Increased Intracellular cAMP Levels
Downstream event: Increased the delayed and early afterdepolarizations

Part of:
- β-adrenergic receptor agonists leading to arrhythmias. (AOP 554)